# Ramatercept (USAN/INN)
KEGG drug D10347
Also called: Ace-031

Properties:
Formula: C3418H5188N928O1062S38
Exact mass: 77440.9870
Mol weight: 77489.89
Type: Peptide
Sequence: GRGEAETREC IYYNANWELE RTNQSGLERC EGEQDKRLHC YASWRNSSGT IELVKKGCWL DDFNCYDRQE CVATEENPQV YFCCCEGNFC NERFTHLPEA GGPEVTYEPP PTAPTGGGTH TCPPCPAPEL LGGPSVFLFP PKPKDTLMIS RTPEVTCVVV DVSHEDPEVK FNWYVDGVEV HNAKTKPREE QYNSTYRVVS VLTVLHQDWL NGKEYKCKVS NKALPVPIEK TISKAKGQPR EPQVYTLPPS REEMTKNQVS LTCLVKGFYP SDIAVEWESN GQPENNYKTT PPVLDSDGSF FLYSKLTVDK SRWQQGNVFS CSVMHEALHN HYTQKSLSLS PGK (Disulfide bridge: 10-40, 30-58, 65-84, 71-83, 85-90, 122-122', 125-125', 157-217, 263-321, 10'-40', 30'-58,' 65'-84', 71'-83', 85'-90', 157'-217', 263'-321'; Glycosylation sites: Asn-23, Asn-46, Asn-193)

Efficacy:
Myostatin inhibitor

Targets:
MSTN

Pathways of the targets:
Cytokine-cytokine receptor interaction (hsa04060)

Classification:
Target-based classification of drugs > Signaling molecules and receptors > Cytokines > Transforming growth factors (RSTK-binding) > MSTN

Comment:
Treatment of diseases that involve loss of skeletal muscle mass, strength, integrity

Cross-references:
CAS: 1169766-01-1
PubChem: 172232441
